Organism: Geobacter sp. (strain M21)

Member: Thiazole synthase, gene thiG (GM21_0666), UniProt C6E0C4, EC 2.8.1.10
  [ThiS sulfur-carrier protein]-C-terminal-Gly-aminoethanethioate + 2-iminoacetate + 1-deoxy-D-xylulose 5-phosphate = [ThiS sulfur-carrier protein]-C-terminal Gly-Gly + 2-[(2R,5Z)-2-carboxy-4-methylthiazol-5(2H)-ylidene]ethyl phosphate + 2 H2O + H(+) [RHEA:26297]
  Location: Cytoplasm
  Function: Catalyzes the rearrangement of 1-deoxy-D-xylulose 5-phosphate (DXP) to produce the thiazole phosphate moiety of thiamine. Sulfur is provided by the thiocarboxylate moiety of the carrier protein ThiS. In vitro, sulfur can be provided by H(2)S.
  Evidence for the pathway: by sequence model

Pathway: thiamine diphosphate biosynthesis (cofactor biosynthesis) in Geobacter sp. (strain M21).
